Candidate Homo sapiens genes, from OCR of the figure and alias matching: CFL1, CFL2, DSTN, ACTG2, ROCK2, ACTG1, ACTC1, ACTB, ROCK1, ETV5, ACTA2, ACTA1, WASL, PDLIM5

Caption: Proposed involvement of PIP2 in stress-fiber assembly. The model is adapted from and , and incorporates the finding that generation of a particular actin structure reflects the antagonistic as well as cooperative influences of multiple inputs. PIP5KI is regulated by multiple mechanisms. In this diagram, we focus on the Rho pathway, and show that the increase in PIP2synthesis after PIP5KI overexpression is at least partly mediated through ROCK, because the ROCK inhibitor Y-27632 decreases PIP2 accumulation in cells. Our data suggest that inhibition may be due to a decrease in PI4P synthesis, although this is not yet established conclusively (?). The inhibitors used, and their sites of action, are indicated. The effect of PIP5KI overexpression on ADF/cofilin function was not determined, and hence the potential involvement of ADF/cofilin is denoted by a question mark. (Two-headed arrows) Reciprocal antagonistic actions, (black arrow) activation. The bar at the end of dashed line indicates inhibition after PIP5KI overexpression in CV1 cells. The dominance of signals to generate stress fibers in CV1 decreases the ability of the cells to ruffle their membrane, to form thin actin fibers, and to form actin comets.
Paper: Phosphatidylinositol 4,5-Bisphosphate Induces Actin Stress-Fiber Formation and Inhibits Membrane Ruffling in Cv1 Cells. Masaya Yamamoto, et al. J Cell Biol. 2001 Mar 5;152(5):867-876. PMC2198810, F9
Pathway figure: Proposed involvement of PIP2 in stress-fiber assembly
